Acetylcholine synthesis
Organism: Danio rerio. WikiPathways WP476.
Classified as: acetylcholine metabolic pathway

Acetylcholine is an important neurotransmitter. It can be rapidly released in the synaptic cleft upon activation of the neuron. In the synaptic cleft the compound is degraded rapidly into choline and acetate, this is essential for proper neuronal functioning. Choline and Acetate are taken up into the cytosol and recycled for the next activation.

Interactions (the order is not curated; it follows the arrows of the diagram):
1. Pyruvate from Glycolysis -> Acetyl-CoA (catalysed by (pdha2, pdha1a))
2. Acetyl-CoA => Acetylcholine (also taking part, side not shown in the drawing: Choline; catalysed by chat (chata))
3. Acetylcholine => Acetate + Choline (catalysed by ache)
4. Acetate => Acetyl-CoA
5. Phosphorylcholine -> Cytidine diphosphate choline (catalysed by pcyt1aa)
6. Phosphorylcholine -> Choline
7. Cytidine diphosphate choline => Posphatidylethanolamines
8. Posphatidylethanolamines => Posphatidylcholines (catalysed by pemt)
9. Posphatidylcholines => Glycerophosphocholine
10. Glycerophosphocholine => Choline
11. Choline => Choline + Phosphorylcholine

Genes and proteins (6): chata, chka, ache, pemt, pcyt1aa, pdha1a

Metabolites: Acetyl-CoA, Acetate, Choline, Acetylcholine, Glycerophosphocholine, Posphatidylcholines, Posphatidylethanolamines, Cytidine diphosphate choline, Phosphorylcholine

Diagram labels: Cytosol; Synaptic Cleft
References:
- Blusztajn JK et al. (1983) Choline and cholinergic neurons. Science. PMID 6867732